Adenylate cyclase (cyaA, PA5272); also called ATP pyrophosphate-lyase, Adenylyl cyclase

Organism: Pseudomonas aeruginosa PAO1
Location: Cytoplasm
General function: Involved in adenylate cyclase activity
Specific function: ATP = 3',5'-cyclic AMP + diphosphate

Metabolites:
Adenosine triphosphate; Cyclic AMP; Cyclic GMP; Guanosine triphosphate; Pyrophosphate

Gene Ontology:
Function: adenylate cyclase activity; catalytic activity; cyclase activity
Process: cAMP biosynthetic process; cellular nitrogen compound metabolic process; metabolic process; nitrogen compound metabolic process; nucleobase, nucleoside and nucleotide metabolic process; nucleobase, nucleoside, nucleotide and nucleic acid metabolic process; nucleoside phosphate metabolic process; nucleotide metabolic process; purine nucleotide biosynthetic process; purine nucleotide metabolic process